Automatic matches of the figure's words to Homo sapiens gene names (unchecked): MTOR, SERPINB6, AKT3, BRD4, AKT2, PIK3CB, PIK3CD, AKT1, PIK3R4, PIK3R5, PIK3CG, PIK3R3, PIK3CA, PIK3R6

Caption: PI3K pathway inhibitors target one or more aspects of PI3K signaling. PKI-587 and BEZ235 are dual PI3K/mTOR inhibitors. ZSTK-474 is a pan-PI3K inhibitor. Idelalisib and PI3K-IN-015 are each targeting PI3Kdelta isoforms. Duvelisib is a dual PI3K gamma/delta inhibitor. SF2535 is a novel PI3Kdelta/BRD4 inhibitor. → = Include = Activation = Inhibition.
Paper: Targeting PI3K Signaling in Acute Lymphoblastic Leukemia. Vanessa Edna Sanchez, et al. Int J Mol Sci. 2019 Jan;20(2):412. PMC6358886, F2
Pathway figure: PI3K pathway inhibitors target one or more aspects of PI3K signaling
